alpha-terpinyl cation (cpd23306) in ModelSEED biochemistry

formula C10H17, charge 1, mass 137.0; SMILES CC1=CC[C@@H]([C+](C)C)CC1; InChIKey YLURGPAULPYZSN-SNVBAGLBSA-N

MetaCyc CPD-12228

Formed in:
- neryl cation <=> H2 + alpha-terpinyl cation (rxn28181)
- H+ + alpha-Terpinene => alpha-terpinyl cation (rxn28182)
- H+ + (-)-beta-Phellandrene => alpha-terpinyl cation (rxn28183)